Aspartate kinase

Organism: Arabidopsis thaliana

Subunits:
Aspartokinase 2, chloroplastic (AK2, UniProt O23653), 2 copies, EC 2.7.2.4. Involved in the first step of essential amino acids lysine, threonine, methionine and isoleucine synthesis via the aspartate-family pathway.
Aspartokinase 1, chloroplastic (AK1, UniProt Q9LYU8), EC 2.7.2.4. Involved in the first step of essential amino acids lysine, threonine, methionine and isoleucine synthesis via the aspartate-family pathway.

Reactions catalysed:
L-Aspartic acid + Adenosine triphosphate => Adenosine diphosphate + L-Aspartyl-4-phosphate